PRKAR2B: pathway-derived functional interactions
Reactome functional interaction network. Organism: Homo sapiens.

- PRKAR2B acts on [activation, same complex, shared input] GNGT1.
- PRKAR2B acts on [activation] BCL2, BCL2L1, CREM, CSK, GNAS, MLXIPL, NOS1, PPP1R1B, RHOA.
- PRKAR2B acts on [catalysis] GLI3, RAB8A, SUFU.
- PRKAR2B acts on and is inhibited (-) by [activation, inhibition] PRKG1, PRKG2.
- PRKAR2B inhibits (-) [inhibition] ITGB1, MLC1, PTPN11.
- PRKAR2B inhibits (-) and is acted on by [activation, inhibition] CAPN1, JAK2, PGR.
- PRKAR2B is acted on by [activation, same complex, shared input] CDK4.
- PRKAR2B is acted on by [activation] CD247, NPY4R2, SEPTIN2.
- PRKAR2B is acted on by [catalysis, same complex, shared input] PLK1.
- PRKAR2B is acted on by [catalysis] ADCY6, ADCY7, ADCY8, ADCY9.
- PRKAR2B is functionally linked, without direction, to [activation, inhibition, same complex, same reaction] MAPK3.
- PRKAR2B is functionally linked, without direction, to [predicted, same complex] PRKAR1A, PRKAR2A.
- PRKAR2B is functionally linked, without direction, to [same complex, same reaction] ADRB2, CCL11, EDN1.
- PRKAR2B is functionally linked, without direction, to [same complex, shared input] AHI1, AJUBA, AKAP1, AKAP10, AKAP13, AKAP8, B9D1, B9D2, BORA, C2CD3, CC2D2A, CCL4, CEP164, CEP83, CEP89, F2, FBF1, FLJ00404, H3-3A, HMMR, MARK4, MKS1, MZT1, MZT2A, MZT2B, NEDD1, NME7, NPHP1, NPHP4, NUMA1, PKN1, PPP1CA, PRKCE, RAB11A, RAB3IP, RPGRIP1L, SCLT1, TCTN1, TCTN2, TCTN3, TMEM216, TMEM67, TPX2, TTBK2, TUBG1, TUBG2, TUBGCP2, TUBGCP3, TUBGCP4, TUBGCP5, TUBGCP6.
- PRKAR2B is functionally linked, without direction, to [same complex] ACTR1A, AKAP5, AKAP9, ALMS1, AURKA, CCP110, CDK1, CDK5RAP2, CEP131, CEP135, CEP152, CEP162, CEP192, CEP250, CEP290, CEP41, CEP43, CEP57, CEP63, CEP70, CEP72, CEP76, CEP78, CEP97, CETN2, CF, CKAP5, CLASP1, CNTRL, CPAP, CSNK1D, CSNK1E, DCTN1, DCTN2, DCTN3, DYNC1H1, DYNC1I2, DYNLL1, HAUS1, HAUS2, HAUS3, HAUS4, HAUS5, HAUS6, HAUS7, HAUS8, HEL-S-105, HSP90AA1, IQCB1, IQGAP1, KIF24, MAPRE1, NDE1, NEK2, NHERF1, NINL, ODF2, OFD1, PAFAH1B1, PCM1, PCNT, PLK4, PPP2R1A, PRKACA, PRKACB, PRKACG, PRKAG1, SDCCAG8, SFI1, SSNA1, TUBA1A, TUBA4A, TUBB, TUBB4A, TUBB4B, YWHAE, YWHAG.
- PRKAR2B is functionally linked, without direction, to [same reaction] CAST, CD2.